Caption: Possible biosynthetic pathway of sulfur amino acids in seed of the common bean. Solid arrows indicate steps taking place in seeds based on gene expression analysis. Multiple arrows refer to multiple steps. Broken arrows represent hypothetical steps. Metabolites in boxes are related to S-methylcysteine and were profiled in this study. The predominant pathway of cysteine biosynthesis in seed is cytosolic and BSAS4;1 is the main cytosolic cysteine synthase expressed in seed. Formation of free S-methylcysteine by cysteine synthase is inferred from data in Arabidopsis. The presence of S-methylhomoglutathione suggests a pathway similar to that of the S-alk(enyl) sulfoxides in Allium leading to the formation of γ–glutamyl-S-methylcysteine (see text for details). OAS: O-acetylserine; γ–Glu-Cys, γ-glutamylcysteine; γ–Glu-S-methylCys, γ–glutamyl-S-methylcysteine; S-methyl-hGSH, S-methylhomoglutathione; BSAS4;1, β-substituted alanine synthase 4;1; PCS2, phytochelatin synthase 2; GCL1, glutamate–cysteine ligase 1; hGS, homoglutathione synthetase; MGL, methionine γ-lyase.
Paper: Common Bean (Phaseolus vulgaris L.) Accumulates Most S-Methylcysteine as Its γ-Glutamyl Dipeptide. Elham Saboori-Robat, et al. Plants (Basel). 2019 May;8(5):126. PMC6572574, F1
Pathway figure: Possible biosynthetic pathway of sulfur amino acids in seed of the common bean
